A drug

[Properties]
  Component: Dihydrocodeine phosphate, Ephedrine hydrochloride, Ammonium chloride

[Efficacy]
  Antitussive, Expectorant

[Metabolism]
  Enzyme: UGT2B7, UGT2B4; CYP3A4, CYP2D6

[Class]
  Respiratory system agent
  DG03282  Ephedrine-containing preparation
  Metabolizing enzyme substrate
  DG01644  CYP2D6 substrate
  DG01633  CYP3A/CYP3A4 substrate
  DG02913  CYP3A4 substrate
  DG02924  UGT substrate
  DG03189  UGT2B4 substrate
  DG03190  UGT2B7 substrate

Name of this drug: Dihydrocodeine phosphate, ephedrine hydrochloride and ammmonium chloride
KEGG drug D04338
Also called: Sekicode (TN)

[Classification]
  Drug groups > Respiratory system agent > DG03282  Ephedrine-containing preparation
  Drug groups > Metabolizing enzyme substrate > DG01644  CYP2D6 substrate
  Drug groups > Metabolizing enzyme substrate > DG01633  CYP3A/CYP3A4 substrate > DG02913  CYP3A4 substrate
  Drug groups > Metabolizing enzyme substrate > DG02924  UGT substrate > DG03189  UGT2B4 substrate
  Drug groups > Metabolizing enzyme substrate > DG02924  UGT substrate > DG03190  UGT2B7 substrate
  Drug metabolizing enzymes and transporters [br08309.html] > Drug metabolizing enzymes

[Comment]
  Dihydrocodeine phosphate is metabolized by UGT2B7, UGT2B4 with some contribution from CYP3A4 and CYP2D6.

[Cross-references]
  PubChem: 17398060
